# N-Acetyl-D-glucosamine 1-phosphate
KEGG compound C04256

Properties
- Formula: C8H16NO9P
- Exact mass: 301.0563
- Mol weight: 301.19

Cross-references
- PubChem: 6921
- ChEBI: 7125
- PDB-CCD: GN1[PDBj]
- J-GLOBAL: J2.360.864B
